# ubiquitin-conjugating enzyme E2 I
KEGG ortholog K10577
Symbol: UBE2I, UBC9

## Pathways
- Nucleocytoplasmic transport (map03013)
- NF-kappa B signaling pathway (map04064)
- Ubiquitin mediated proteolysis (map04120)
- MicroRNAs in cancer (map05206)

## Functional classification
- KEGG Orthology (KO) > Brite Hierarchies > Protein families: genetic information processing > Ubiquitin system
- Ubiquitin system > Ubiquitin-conjugating enzymes (E2) > UBL-conjugating enzymes

## Genes in model organisms
- Homo sapiens (human): UBE2I
- Mus musculus (house mouse): Ube2i
- Drosophila melanogaster (fruit fly): lwr
- Caenorhabditis elegans (nematode): ubc-9, uev-2
- Saccharomyces cerevisiae (budding yeast): UBC9
- Arabidopsis thaliana (thale cress): AT2G32790, SCE1, UBC9
- Rattus norvegicus (rat): 120103068, Ube2i
- Danio rerio (zebrafish): ube2ia, ube2ib
- Schizosaccharomyces pombe (fission yeast): hus5
- Oryza sativa japonica (Japanese rice): 4331446, 4336760, 4349236

## Cross-references
- COG: COG5078
- GO: 0061656
- TC: 3.A.20.1

## References
- Reverter D and Lima CD. Insights into E3 ligase activity revealed by a SUMO-RanGAP1-Ubc9-Nup358 complex. Nature 435:687-92 (2005) doi:10.1038/nature03588
- Tatham MH et al. Polymeric chains of SUMO-2 and SUMO-3 are conjugated to protein substrates by SAE1/SAE2 and Ubc9. J Biol Chem 276:35368-74 (2001) doi:10.1074/jbc.M104214200
